Anti-viral and pro-viral functions of autophagy
Viruses and autophagy. Sagar B. Kudchodkar, et al. Rev Med Virol. ;19(6):359-378. PMC2852112, Figure 2

Anti-viral and pro-viral functions of autophagy. (Green-shaded region) Autophagy may function as a cell-intrinsic anti-viral mechanism by directly capturing virions and/or viral components and targeting them for degradation in lysosomes, a process known as xenophagy. The PKR-eIF2α signaling pathway and the autophagy protein Beclin 1 function in promoting xenophagy, and some viruses have evolved to encode gene products to block the autophagy-promoting activities of these proteins. The HSV-1 ICP34.5 protein blocks both PKR- and Beclin 1-mediated activation of autophagy and viral Bcl-2 homologues found in γ-herpesviruses block Beclin 1-mediated autophagy. The Nef protein of HIV-1 blocks the ability of Beclin 1 to promote autophagosome maturation into autolysosomes. (Blue-shaded region) Autophagy and autophagy genes also exert anti-viral functions by collaborating with the innate and adaptive immune systems. Autophagy delivers viral genetic material from SV and vesicular stomatits virus to endosomes where the ssRNA-sensing toll like receptor 7 resides thus initiating anti-viral Type I interferon signaling. Autophagosomes also target viral peptides to MHC class II loading compartments, thereby enhancing CD4 T cell responses to these antigens. In contrast to promoting innate immunity, the autophagy proteins Atg5 and Atg12 may function to dampen innate immune responses to viruses by binding to RIG-I, a sensor of foreign genetic material, and blocking signaling downstream of RIG-I. (Yellow-shaded region) For some viruses, the autophagy machinery may function in a pro-viral capacity by creating double membrane structures that serve as scaffolds for the replication of viral genomes or as sites of virion morphogenesis. Several RNA viruses including poliovirus, coxsackievirus B3, hepatitis C virus and rotavirus have been shown to induce double-membraned, autophagosome like structures in infected cells, and replicases from these viruses associate with these structures. Poliovirus may also use these structures to promote the non-lytic release of new virions from cells. All of these viruses presumably have means to block the maturation of these structures into destructive autolysosomes. The Gag protein of HIV-1 also appears to be involved in forming early stage autophagosomes in macrophages which enhances Gag processing and HIV yields from macrophages through an unknown mechanism

Text mining of the figure suggests these Homo sapiens genes: TLR7, ATG12, ATG5, EIF2A
